Organism: Homo sapiens
Category: Metabolic

## Proteins
5'-nucleotidase (NT5E, P21589)

Pathway: polyol (PW123828)